MNXR199783: reaction in the MetaNetX namespace

Reaction: S-adenosyl-L-homocysteine + a holo-PCPI domain within [AprJ NRPS] + apratoxin intermediate-[PCPII domain within AprJ NRPS] + 2 H(+) = S-adenosyl-L-methionine + L-alanyl-[PCPII domain within AprJ NRPS] + apratoxin intermediate-[PCPI domain within AprJ NRPS]
Mass and charge balanced.

The same reaction in each source database:
- MetaCyc RXN-23092: apratoxin intermediate-[PCPI domain within AprJ NRPS] + L-alanyl-[PCPII domain within AprJ NRPS] + S-adenosyl-L-methionine => apratoxin intermediate-[PCPII domain within AprJ NRPS] + a holo-PCPI domain within [AprJ NRPS] + S-adenosyl-L-homocysteine + 2 H+
